Curated chemical-gene interactions, Comparative Toxicogenomics Database
Organism: Mus musculus

The compound results in increased expression of mRNA:
- Nr4a1, Pomc (PMID 35777568)

The compound results in increased expression of protein:
- Nr4a1 (PMID 35777568)

The compound results in decreased secretion of protein:
- Pomc (PMID 35777568)

Interactions in context:
- Colforsin inhibits the reaction [the compound results in decreased secretion of POMC protein] (PMID 35777568)
- N-(2-(4-bromocinnamylamino)ethyl)-5-isoquinolinesulfonamide inhibits the reaction [the compound results in decreased secretion of POMC protein] (PMID 35777568)
- U 0126 inhibits the reaction [the compound results in decreased secretion of POMC protein] (PMID 35777568)

Compound: diethyl phosphate (MeSH C034789)
